18S rRNA (guanine1575-N7)-methyltransferase
EC 2.1.1.309
Class: Transferases > Transferring one-carbon groups > Methyltransferases
Systematic name: S-adenosyl-L-methionine:18S rRNA (guanine1575-N7)-methyltransferase
Also called: 18S rRNA methylase Bud23; BUD23 (gene name)

Reaction:
  S-adenosyl-L-methionine + guanine1575 in 18S rRNA = S-adenosyl-L-homocysteine + N7-methylguanine1575 in 18S rRNA

Substrates:
  S-adenosyl-L-methionine; guanine1575 in 18S rRNA

Products:
  S-adenosyl-L-homocysteine; N7-methylguanine1575 in 18S rRNA

Comment:
  The enzyme, found in eukaryotes, is involved in pre-rRNA processing. The numbering corresponds to the enzyme from the yeast Saccharomyces cerevisiae [1].

Orthologs:
  18S rRNA (guanine1575-N7)-methyltransferase (BUD23, K19306): human BUD23; budding yeast BUD23; Arabidopsis RID2

History:
  EC 2.1.1.309 created 2014

References:
  White J et al. Bud23 methylates G1575 of 18S rRNA and is required for efficient nuclear export of pre-40S subunits. Mol Cell Biol 28:3151-61 (2008) PMID:18332120
